Ribose
Mus musculus, Comparative Toxicogenomics Database, MeSH D012266

Ribose results in increased phosphorylation of protein:
- Chuk, Ikbkb, Nfkbia, Rela (PMID 30101366)

Ribose results in increased expression of protein:
- Ager (PMID 30101366)

Ribose results in increased secretion of protein:
- Ins1 (PMID 30101366)

Interactions in context:
- AGER protein affects the reaction [Ribose promotes the reaction [Glucose results in increased phosphorylation of RELA protein]] (PMID 30101366)
- [Ribose co-treated with Glucose] results in increased expression of AGER protein (PMID 30101366)
- [Ribose co-treated with Glucose] results in increased phosphorylation of NFKBIA protein (PMID 30101366)
- [Ribose co-treated with Glucose] affects the localization of RELA protein (PMID 30101366)
- Ribose promotes the reaction [Glucose results in increased phosphorylation of RELA protein] (PMID 30101366)

Effects on cell and tissue processes:
- NFE2L2 protein affects the reaction [[sodium arsenite results in increased carbohydrate metabolic process] which results in increased abundance of Ribose], in Liver (PMID 33933676)
- [sodium arsenite results in increased carbohydrate metabolic process] which results in increased abundance of Ribose, in Liver (PMID 33933676)
- Ribose results in decreased detection of glucose, in Blood (PMID 30101366)
- [bisphenol S affects D-ribose metabolic process] which results in increased abundance of Ribose, in Placenta (PMID 32071231)
- Ribose affects response to glucose, in Blood (PMID 30101366)
